EC 2.1.1.45: thymidylate synthase (BRENDA) (part 4 of 11)
Reaction: 5,10-methylenetetrahydrofolate + dUMP = dihydrofolate + dTMP
Application in Homo sapiens: medicine (treatment with thymidylate synthase inhibitors BGC 945 and BGC 9331 results in concentration-dependent increase in thymidine uptake in FR-positive epidermoid KB cells and in increase of membrane-associated equilibrative nucleoside transporter type 1 levels. Tumor [18F]-fluorothymidine accumulation in KB xenografts increases by more than 2fold with maximal levels at 1 to 4 hours and 4 to 24 hours after drug treatment. Quantitiative changes in tumor [18F]-fluorothymidine uptake are associated with increased tumor dUrd levels. BGC 9331 induces accumulation of [18F]-fluorothymidine in the intestine) [Pillai 2008]; medicine (thymidylate synthase is an important target of several chemotherapeutic agents including 5-fluorouracil and raltitrexed) [Luo 2008]; medicine (the use of the TS inhibitor RTX in the treatment of colorectal cancer has been approved in Europe, Canada, Australia and Japan) [Waldman 2008]; medicine (TYMS is the target enzyme of fluorouracil, an antimetabolite widely used in the treatment of colorectal, head-and-neck, breast cancers, pancreatic cancer and hepatocellular carcinoma) [Nief 2007]; medicine (thymidylate synthase is an important target for cancer chemotherapy) [Jason 2007]; medicine (TS is an important target for colorectal cancer therapy) [Curtin 2007]; medicine (inhibition of TS and DHFR enzymes has found clinical utility as antitumor, antimicrobial and antiprotozoal agents) [Gangjee 2008b]; medicine (the combination of the oral fluorouracil S-1 and the epidermal growth factor receptor-tyrosine kinase inhibitor gefitinib in shows a synergistic antiproliferative effect in vitro in all non-small cell lung cancer cell lines tested. Gefitinib inhibits the expression of the transcription factor E2F-1, resulting in the down-regulation of thymidylate synthase at the mRNA and protein levels) [Okabe 2008]; medicine (thymidylate synthase is a target in the treatment of cancer) [Okabe 2008]; medicine (TS is a clinical target in cancer chemotherapy) [Yan 2007]; medicine (target for therapy of acute lymphoblastic leukemia) [Leclerc 2010]; medicine (octapeptide inhibitor LSCQLYQR and derivatives are expected to work in combination with more aggressive chemotherapeutic agents in cancer cells to improve the efficacy, fight platinum-induced drug resistance, and reduce the overall drug combination toxicities. The cellular half-life observed for the peptide suggests that more chemical changes should be performed for an acceptable in vivo pharmacokinetics) [Cannazza 2014]
Names used in Homo sapiens: TS-DHFR [Gangjee 2008a, Gangjee 2008b, Okabe 2008]; HTS [Lovelace 2007, Gibson 2008]; human TS [Lovelace 2007]; TYMS [Nief 2007, Chen 2017, Tochowicz 2015, Islam 2018]; thymidylate synthase [McGuire 2009]; TMPS [McGuire 2009]; thymidylate synthetase [Leclerc 2010]; TSase [Wang 2010]

Protein in Escherichia coli: studied in [Wahba 1962, Blakeley 1963, Fridland 1971, Horinishi 1972, Santi 1972, Galivan 1974, Friedkin 1975, McCuen 1975, Slavik 1976, Al Chalabi 1977, Danenberg 1977, Dolnick 1978, Haertle 1979, Lockshin 1979, Rode 1979, Slavik 1980, Belfort 1983, Pattanakitsakul 1984, Matthews 1990, Galova 1992, Garcia-Fuentes 1995, Maley 1995, Voeller 1995, Cho 1996, Hekmat-Nejad 1996]; studied in [Spencer 1997, Chiericatti 1998, Liang 1998, Tong 1998, Fox 1999, Mahdavian 1999, Steadman 1999, Changchien 2000, Golos 2001, Saxl 2001, Gangjee 2008a, Gangjee 2008b, Gangjee 2009, Kanaan 2009, Arvizu-Flores 2009b, Gangjee 2010, Sapienza 2015]; thyA (P0A884) [Stout 1998, Fantz 2000, Phan 2000, Fritz 2002, Arvizu-Flores 2008, Jarmula 2008, Islam 2015, Swiderek 2015]
Natural substrates and products in Escherichia coli: 5,10-methylenetetrahydrofolate + dUMP -> dihydrofolate + dTMP [Wahba 1962, Horinishi 1972, Santi 1972, Galivan 1974, Friedkin 1975, McCuen 1975, Al Chalabi 1977, Rode 1979, Slavik 1980, Belfort 1983, Matthews 1990, Galova 1992, Maley 1995, Cho 1996, Hekmat-Nejad 1996, Chiericatti 1998, Liang 1998, Stout 1998, Fox 1999, Changchien 2000, Fantz 2000, Phan 2000, Fritz 2002]; 5,10-methylenetetrahydrofolate + dUMP -> dihydrofolate + dTMP (key function in DNA synthesis, repair and cell division) [Blakeley 1963, Slavik 1976, Danenberg 1977, Lockshin 1979, Pattanakitsakul 1984, Garcia-Fuentes 1995, Voeller 1995, Tong 1998, Mahdavian 1999]; 5,10-methylenetetrahydrofolate + dUMP -> dihydrofolate + dTMP (biosynthesis of thymidylic acid, only de novo source of thymidine, crucial for DNA replication in every organism) [Blakeley 1963, Fridland 1971, Danenberg 1977, Dolnick 1978, Haertle 1979, Lockshin 1979, Voeller 1995, Spencer 1997, Steadman 1999, Golos 2001, Saxl 2001]; 5,10-methylenetetrahydrofolate + dUMP -> 7,8-dihydrofolate + dTMP [Gangjee 2008a]; 5,10-methylene-5,6,7,8-tetrahydrofolate + dUMP -> 7,8-dihydrofolate + dTMP (thymidylate synthase is the third enzyme in the methylene tetrahydrofolate cycle besides dihydrofolate reductase and serine hydroxymethyltransferase, in many organisms, thymidylate synthase is the only de novo source for dTMP required for DNA synthesis) [Arvizu-Flores 2008]
Substrates and products in Escherichia coli: (-)-tetrahydropteroylglutamate + 2'-deoxyuridine 5'-monophosphate -> 7,8-dihydropteroylglutamate + thymidine phosphate [Wahba 1962, Danenberg 1977]; 5,10-methylenetetrahydrofolate + dUMP <=> dihydrofolate + dTMP [Wahba 1962, Fridland 1971, Horinishi 1972, Santi 1972, Galivan 1974, Friedkin 1975, McCuen 1975, Slavik 1976, Al Chalabi 1977, Danenberg 1977, Dolnick 1978, Haertle 1979, Lockshin 1979, Rode 1979, Slavik 1980, Belfort 1983, Pattanakitsakul 1984, Matthews 1990, Galova 1992, Garcia-Fuentes 1995, Maley 1995, Voeller 1995, Cho 1996, Hekmat-Nejad 1996, Spencer 1997]; 5,10-methylenetetrahydrofolate + dUMP <=> dihydrofolate + dTMP [Chiericatti 1998, Liang 1998, Stout 1998, Tong 1998, Fox 1999, Mahdavian 1999, Steadman 1999, Changchien 2000, Fantz 2000, Phan 2000, Golos 2001, Saxl 2001, Fritz 2002]; 5,10-methylene-5,6,7,8-tetrahydrofolate + dUMP -> 7,8-dihydrofolate + dTMP [Blakeley 1963, Spencer 1997, Mahdavian 1999, Phan 2000, Arvizu-Flores 2008]; 5,10-methylenetetrahydrofolate + dUMP <=> dihydrofolate + dTMP (reverse reaction is at least 630times slower than the forward reaction) [Blakeley 1963]; (+) forms are inhibitors [Danenberg 1977]; 5,10-methylene-5,6,7,8-tetrahydrofolate + dUMP <=> dihydrofolate + dTMP [Haertle 1979]; 5,10-methylenetetrahydrofolate + 2'-fluoro-2'-deoxyuridine 5'-phosphate -> 7,8-dihydrofolate + ? [Haertle 1979]; nucleotides with large substituents on the 2' position are no substrates [Haertle 1979]; enzyme catalyzes the exchange of a hydrogen atom between water and position 5 of dUMP, occurrence of reactions other than a methyl-group transfer during the interaction of the enzyme with its 2 substrates [Haertle 1979]; 5-bromo-2'-deoxyuridine 5'-monophosphate + ? -> ? (dehalogenation) [Spencer 1997, Chiericatti 1998]; 5-iodo-2'-deoxyuridine 5'-monophosphate + ? -> ? [Spencer 1997]; methylenetetrahydropteroylglutamate + dUMP <=> 7,8-dihydropteroylglutamate + thymidine phosphate [Fantz 2000]; 5,10-methylenetetrahydrofolate + 5-bromo-2'-deoxyuridine -> ? [Phan 2000]; 5-bromo-2'-deoxyuridine 5'-monophosphate + ? -> ? (dehalogenation does not require methylenetetrahydrofolate as cosubstrate) [Phan 2000]; (R)-5,10-methylene-5,6,7,8-tetrahydrofolate + dUMP -> 7,8-dihydrofolate + dTMP [Arvizu-Flores 2008]; (R)-5,10-methylenetetrahydrofolate + dUMP -> dihydrofolate + dTMP [Arvizu-Flores 2008]; 5,10-methylenetetrahydrofolate + dUMP -> dihydrofolate + dTMP [Jarmula 2008, Gangjee 2009, Kanaan 2009, Arvizu-Flores 2009b, Gangjee 2010, Sapienza 2015]
Substrates and products in Escherichia coli: chemical conversion takes place preferentially via a concerted mechanism where the hydride transfer is conjugated to thiol-elimination from the product. The substrate-enzyme covalent bond established between the C6 of the nucleotide substrate and a conserved cysteine residue is of labile character [Swiderek 2015]
Cofactors in Escherichia coli: (+)-methylenetetrahydrofolate [Matthews 1990, Garcia-Fuentes 1995]; methenyltetrahydropteroylglutamate [Matthews 1990]; (6R)-5,10-methylene-5,6,7,8-tetrahydrofolate [Fritz 2002]; methenyltetrahydrofolate [Gangjee 2008a]; N5,N10-methylenetetrahydrofolate [Jarmula 2008, Gangjee 2009, Kanaan 2009, Arvizu-Flores 2009b]
Metals and ions in Escherichia coli: Mg2+ [Wahba 1962, McCuen 1975, Haertle 1979]; Mg2+ (high requirement) [Saxl 2001]
Activators (+) in Escherichia coli: 2,3-Dimercaptopropanol (absolute requirement for a thiol, synthetase shows greatly dimished activity in absence) [Blakeley 1963]; KCN [Blakeley 1963]; dithiothreitol [Fridland 1971, Lockshin 1979, Galova 1992, Changchien 2000]
Inhibitors (-) in Escherichia coli: Chloroacetamide [Wahba 1962]; iodoacetate [Wahba 1962]; N-ethylmaleimide [Wahba 1962]; 5-fluoro-2'-deoxyuridylic acid [Blakeley 1963, Fridland 1971, Galivan 1974, Danenberg 1977, Slavik 1980, Matthews 1990, Galova 1992, Hekmat-Nejad 1996, Liang 1998, Tong 1998, Steadman 1999, Golos 2001]; dihydrofolate [Blakeley 1963, Spencer 1997]; thymidine phosphate [Blakeley 1963, Horinishi 1972, Spencer 1997]; 5-Formyl-2'-deoxyuridylic acid [Santi 1972, Danenberg 1977]; methopterin [Santi 1972, McCuen 1975, Dolnick 1978]; folic acid oligoglutamate [Friedkin 1975]; N5-formiminotetrahydropteroyltriglutamate [Friedkin 1975]; N5-formyltetrahydropteroyloligoglutamate [Friedkin 1975, Danenberg 1977]; tetrahydromethotrexate [Slavik 1976, Slavik 1980]; 5-fluorouracil [Al Chalabi 1977, Matthews 1990, Hekmat-Nejad 1996, Tong 1998, Steadman 1999]; (+)tetrahydropteroylglutamate [Danenberg 1977]; 5-Mercapto-2'-deoxyuridylic acid [Danenberg 1977]; diglutamate [Danenberg 1977]; glutamate [Danenberg 1977]; pteroylhexaglutamate [Danenberg 1977]; tetrahydrohomofolate [Danenberg 1977]; 5,10-methylenetetrahydrofolate [Matthews 1990]; 10-propargyl-5,8-dideazafolate [Spencer 1997, Gangjee 2009]; ethylene glycol [Saxl 2001]; glycerol [Saxl 2001]; (2S)-2-[([4-[(2-amino-6-methyl-4-oxo-4,7-dihydro-3H-pyrrolo[2,3-d]pyrimidin-5-yl)sulfanyl]phenyl]carbonyl)amino]pentanedioic acid (dual inhibitor of thymidylate synthase and dihydrofolate reductase. Comparison with inhibitory effect on human and Toxoplasma gondii enzyme) [Gangjee 2008a]; 10-propargyl-5,8-dideazafolate (PDDF) [Gangjee 2008a]; N-(4-((2-amino-6-methyl-4-oxo-3,4-dihydro-5H-pyrrolo(3,2-d)pyrimidin-5-yl)methyl)benzoyl)-L-glutamic acid [Gangjee 2008a]; N-(4-((2-amino-6-methyl-4-oxo-4,7-dihydro-3H-pyrrolo(2,3-d)pyrimidin-5-yl)thio)benzoyl)-L-glutamic acid [Gangjee 2008a]; N-[4-[(2-amino-6-methyl-4-oxo-3,4-dihydro-5H-pyrrolo[3,2-d]pyrimidin-5-yl)methyl]benzoyl]-L-glutamic acid (dual inhibitor of thymidylate synthase and dihydrofolate reductase. Comparison with inhibitory effect on human and Escherichia coli enzyme; dual inhibitor of thymidylate synthase and dihydrofolate reductase. Comparison with inhibitory effect on human and Toxoplasma gondii enzyme) [Gangjee 2008a]; pemetrexed [Gangjee 2008a, Gangjee 2009, Gangjee 2010]; (S)-2-(5(((1,2-dihydro-3-methyl-1-oxobenzo(f)quinazolin-9-yl)methyl)amino)1-oxo-2-isoindolinyl)glutaric acid (BW1843U89, U89, distorts the thymidylate synthase active site) [Arvizu-Flores 2008]
Inhibitors (-) in Escherichia coli: 10-propargyl-5,8-dideazafolate (PDDF, folate-like TS inhibitor) [Arvizu-Flores 2008]; 10-propargyl-5,8-dideazafolate (i.e. PDDF. Dual inhibitor of thymidylate synthase and dihydrofolate reductase. Comparison with inhibitory effect on human and Toxoplasma gondii enzyme) [Gangjee 2008b]; 2-amino-5-[(3,4-dichlorophenyl)sulfanyl]-6-methylthieno[2,3-d]pyrimidin-4(3H)-one (dual inhibitor of thymidylate synthase and dihydrofolate reductase. Comparison with inhibitory effect on human and Toxoplasma gondii enzyme) [Gangjee 2008b]; 2-amino-6-methyl-5-(2-naphthylsulfanyl)thieno[2,3-d]pyrimidin-4(3H)-one (dual inhibitor of thymidylate synthase and dihydrofolate reductase. Comparison with inhibitory effect on human and Toxoplasma gondii enzyme) [Gangjee 2008b]; 2-amino-6-methyl-5-[(4-nitrophenyl)sulfanyl]thieno[2,3-d]pyrimidin-4(3H)-one (dual inhibitor of thymidylate synthase and dihydrofolate reductase. Comparison with inhibitory effect on human and Toxoplasma gondii enzyme) [Gangjee 2008b]; N-[4-[(2-amino-6-methyl-4-oxo-3,4-dihydrothieno[2,3-d]pyrimidin-5-yl)sulfanyl]benzoyl]-L-glutamic acid (dual inhibitor of thymidylate synthase and dihydrofolate reductase. Comparison with inhibitory effect on human and Toxoplasma gondii enzyme) [Gangjee 2008b]; pemetrexed (dual inhibitor of thymidylate synthase and dihydrofolate reductase. Comparison with inhibitory effect on human and Toxoplasma gondii enzyme) [Gangjee 2008b]; 2',5-difluoro-ara-UMP (slow-binding (time-dependent) inhibitor) [Jarmula 2008]; 2'-deoxy-2',2'-difluorouridine 5'-dihydrogen (classic inhibitor (no time dependence of inhibition observed)) [Jarmula 2008]; 2'-fluoro-ara-UMP (classic inhibitor (no time dependence of inhibition observed)) [Jarmula 2008]; 2-amino-5-[(2,5-dimethoxyphenyl)sulfanyl]-6-ethylthieno[2,3-d]pyrimidin-4(3H)-one [Gangjee 2009]; 2-amino-5-[(2-chlorophenyl)sulfanyl]-6-ethylthieno[2,3-d]pyrimidin-4(3H)-one [Gangjee 2009]; 2-amino-5-[(3,4-dichlorophenyl)thio]-6-ethylthieno[2,3-d]pyrimidin-4(3H)-one [Gangjee 2009]; 2-amino-5-[(3,5-dichlorophenyl)sulfanyl]-6-ethylthieno[2,3-d]-pyrimidin-4(3H)-one [Gangjee 2009]; 2-amino-5-[(3,5-dimethoxyphenyl)sulfanyl]-6-ethylthieno[2,3-d]pyrimidin-4(3H)-one [Gangjee 2009]; 2-amino-5-[(3-chlorophenyl)sulfanyl]-6-ethylthieno[2,3-d]pyrimidin-4(3H)-one [Gangjee 2009]; 2-amino-5-[(4-bromophenyl)sulfanyl]-6-ethylthieno[2,3-d]pyrimidin-4(3H)-one [Gangjee 2009]; 2-amino-5-[(4-chlorophenyl)sulfanyl]-6-ethylthieno[2,3-d]pyrimidin-4(3H)-one [Gangjee 2009]
Inhibitors (-) in Escherichia coli: 2-amino-6-ethyl-5-(2-naphthylthio)thieno[2,3-d]pyrimidin-4(3H)-one [Gangjee 2009]; 2-amino-6-ethyl-5-(phenylsulfanyl)thieno[2,3-d]pyrimidin-4(3H)-one [Gangjee 2009]; 2-amino-6-ethyl-5-(pyridin-4-ylsulfanyl)thieno[2,3-d]pyrimidin-4(3H)-one [Gangjee 2009]; 2-amino-6-ethyl-5-[(4-fluorophenyl)sulfanyl]thieno[2,3-d]pyrimidin-4(3H)-one [Gangjee 2009]; 2-amino-6-ethyl-5-[(4-nitrophenyl)sulfanyl]thieno[2,3-d]pyrimidin-4(3H)-one [Gangjee 2009]; 4-amino-N10-methylfolic acid [Gangjee 2009]; methotrexate [Gangjee 2009, Gangjee 2010]; N-[4-[(2-amino-6-ethyl-4-oxo-3,4-dihydrothieno[2,3-d]pyrimidin-5-yl)thio]benzoyl]-L-glutamic acid [Gangjee 2009]; N-[4-[(2-amino-6-methyl-4-oxo-3,4-dihydrothieno[2,3-d]pyrimidin-5-yl)sulfanyl]benzoyl]-L-glutamic acid (potent inhibitor of thymidylate synthase) [Gangjee 2009]; piritrexim [Gangjee 2009]; plevitrexed [Gangjee 2009]; raltitrexed [Gangjee 2009, Gangjee 2010]; trimethoprim [Gangjee 2009, Gangjee 2010]; trimetrexate [Gangjee 2009, Gangjee 2010]; N-[4-[(2,4-diamino-5-methyl-furo[2,3-d]pyrimidin-6-yl)thio]-benzoyl]-L-glutamic acid [Gangjee 2010]; 5F-dUMP (mechanism-based inhibitor) [Sapienza 2015]
Ki in Escherichia coli: 0.000013 mM for 5-Formyl-2'-deoxyuridylic acid [Santi 1972]; 0.00012 mM for tetrahydromethotrexate [Slavik 1976]; 0.00477 mM for 2',5-difluoro-ara-UMP [Jarmula 2008]; 0.0103 mM for 2'-fluoro-ara-UMP [Jarmula 2008]; 0.4328 mM for 2'-deoxy-2',2'-difluorouridine 5'-dihydrogen [Jarmula 2008]
IC50 in Escherichia coli: 0.000019 mM for 10-propargyl-5,8-dideazafolate [Gangjee 2008a, Gangjee 2008b, Gangjee 2009]; 0.000069 mM for N-[4-[(2-amino-6-methyl-4-oxo-3,4-dihydro-5H-pyrrolo[3,2-d]pyrimidin-5-yl)methyl]benzoyl]-L-glutamic acid [Gangjee 2008a]; 0.000069 mM for N-(4-((2-amino-6-methyl-4-oxo-3,4-dihydro-5H-pyrrolo(3,2-d)pyrimidin-5-yl)methyl)benzoyl)-L-glutamic acid (potent inhibitor of human TS) [Gangjee 2008a]; 0.00023 mM for N-[4-[(2-amino-6-methyl-4-oxo-3,4-dihydro-5H-pyrrolo[3,2-d]pyrimidin-5-yl)methyl]benzoyl]-L-glutamic acid [Gangjee 2008a]; 0.00027 mM for (2S)-2-[([4-[(2-amino-6-methyl-4-oxo-4,7-dihydro-3H-pyrrolo[2,3-d]pyrimidin-5-yl)sulfanyl]phenyl]carbonyl)amino]pentanedioic acid [Gangjee 2008a]; 0.00027 mM for N-(4-((2-amino-6-methyl-4-oxo-4,7-dihydro-3H-pyrrolo(2,3-d)pyrimidin-5-yl)thio)benzoyl)-L-glutamic acid (moderate inhibitor of human TS) [Gangjee 2008a]; 0.076 mM for pemetrexed [Gangjee 2008a, Gangjee 2008b, Gangjee 2009]; 0.00004 mM for N-[4-[(2-amino-6-methyl-4-oxo-3,4-dihydrothieno[2,3-d]pyrimidin-5-yl)sulfanyl]benzoyl]-L-glutamic acid [Gangjee 2008b, Gangjee 2009]; 0.0012 mM for 2-amino-6-methyl-5-[(4-nitrophenyl)sulfanyl]thieno[2,3-d]pyrimidin-4(3H)-one [Gangjee 2008b]; 0.0023 mM for 2-amino-5-[(3,4-dichlorophenyl)sulfanyl]-6-methylthieno[2,3-d]pyrimidin-4(3H)-one [Gangjee 2008b]; 0.0024 mM for 2-amino-6-methyl-5-(2-naphthylsulfanyl)thieno[2,3-d]pyrimidin-4(3H)-one [Gangjee 2008b]; 0.000018 mM for N-[4-[(2-amino-6-ethyl-4-oxo-3,4-dihydrothieno[2,3-d]pyrimidin-5-yl)thio]benzoyl]-L-glutamic acid [Gangjee 2009]; 0.0012 mM for 2-amino-5-[(3,5-dichlorophenyl)sulfanyl]-6-ethylthieno[2,3-d]-pyrimidin-4(3H)-one [Gangjee 2009]; 0.0014 mM for 2-amino-6-ethyl-5-(2-naphthylthio)thieno[2,3-d]pyrimidin-4(3H)-one [Gangjee 2009]; 0.0017 mM for 2-amino-6-ethyl-5-[(4-nitrophenyl)sulfanyl]thieno[2,3-d]pyrimidin-4(3H)-one [Gangjee 2009]; 0.0018 mM for 2-amino-5-[(3,5-dimethoxyphenyl)sulfanyl]-6-ethylthieno[2,3-d]pyrimidin-4(3H)-one [Gangjee 2009]; 0.002 mM for 2-amino-6-ethyl-5-(pyridin-4-ylsulfanyl)thieno[2,3-d]pyrimidin-4(3H)-one [Gangjee 2009]; 0.002 mM for 2-amino-5-[(2-chlorophenyl)sulfanyl]-6-ethylthieno[2,3-d]pyrimidin-4(3H)-one [Gangjee 2009]; 0.0022 mM for 2-amino-5-[(4-bromophenyl)sulfanyl]-6-ethylthieno[2,3-d]pyrimidin-4(3H)-one [Gangjee 2009]; 0.0023 mM for 2-amino-5-[(3,4-dichlorophenyl)thio]-6-ethylthieno[2,3-d]pyrimidin-4(3H)-one [Gangjee 2009]; 0.0023 mM for 2-amino-5-[(3-chlorophenyl)sulfanyl]-6-ethylthieno[2,3-d]pyrimidin-4(3H)-one [Gangjee 2009]
IC50 in Escherichia coli: 0.0025 mM for 2-amino-5-[(4-chlorophenyl)sulfanyl]-6-ethylthieno[2,3-d]pyrimidin-4(3H)-one [Gangjee 2009]; 0.0029 mM for 2-amino-6-ethyl-5-[(4-fluorophenyl)sulfanyl]thieno[2,3-d]pyrimidin-4(3H)-one [Gangjee 2009]; 0.023 mM for 2-amino-5-[(2,5-dimethoxyphenyl)sulfanyl]-6-ethylthieno[2,3-d]pyrimidin-4(3H)-one (IC50 above 0.023 mM) [Gangjee 2009]; 0.028 mM for 2-amino-6-ethyl-5-(phenylsulfanyl)thieno[2,3-d]pyrimidin-4(3H)-one [Gangjee 2009]; 0.0057 mM for raltitrexed (at 30°C and pH 7.4) [Gangjee 2010]; 0.076 mM for pemetrexed (at 30°C and pH 7.4) [Gangjee 2010]; 0.09 mM for methotrexate (at 30°C and pH 7.4) [Gangjee 2010]; 0.23 mM for N-[4-[(2,4-diamino-5-methyl-furo[2,3-d]pyrimidin-6-yl)thio]-benzoyl]-L-glutamic acid (at 30°C and pH 7.4) [Gangjee 2010]
KM in Escherichia coli: 0.004 mM for 2'-deoxyuridylate [Wahba 1962, Horinishi 1972]; 0.0045 mM for L-tetrahydrofolate [Wahba 1962]; 0.0012 mM for 2'-deoxyuridylate [Blakeley 1963]; 0.01 mM for 2'-deoxyuridylate [Haertle 1979]; 0.0104 mM for 2'-deoxyuridylate [Haertle 1979]; 0.014 mM for 5,10-methylene-5,6,7,8-tetrahydrofolate [Haertle 1979]; 0.11 mM for 2'-fluoro-2'-deoxyuridine 5'-phosphate [Haertle 1979]; 0.113 mM for 2'-fluoro-2'-deoxyuridine 5'-phosphate [Haertle 1979]; 0.0034 mM for 2'-deoxyuridylate [Hekmat-Nejad 1996]; 0.011 mM for methylenetetrahydrofolate [Spencer 1997]; 0.0057 mM for 5-bromo-2'-deoxyuridylate (wild-type) [Chiericatti 1998]; 0.0063 mM for 2'-deoxyuridylate (mutant D221S) [Chiericatti 1998]; 0.011 mM for 2'-deoxyuridylate (mutant D221E) [Chiericatti 1998]; 0.015 mM for 2'-deoxyuridylate (mutant D221C) [Chiericatti 1998]; 0.02 mM for 5-bromo-2'-deoxyuridylate (mutant D221A) [Chiericatti 1998]; 0.025 mM for 5-bromo-2'-deoxyuridylate (mutant D221C) [Chiericatti 1998]; 0.027 mM for 5-bromo-2'-deoxyuridylate (mutant D221S) [Chiericatti 1998]; 0.045 mM for 5-bromo-2'-deoxyuridylate (mutant D221N) [Chiericatti 1998]; 0.046 mM for 5-bromo-2'-deoxyuridylate (mutant D221E) [Chiericatti 1998]; 0.0011 mM for 2'-deoxyuridylate (wild-type) [Mahdavian 1999, Phan 2000]; 0.0012 mM for 2'-deoxyuridylate (mutant Y4F) [Mahdavian 1999]; 0.0014 mM for 2'-deoxyuridylate (mutant Y4I, Y4V) [Mahdavian 1999]; 0.003 mM for 2'-deoxyuridylate (mutant Y4H) [Mahdavian 1999]; 0.008 mM for methylenetetrahydrofolate (mutant Y4F) [Mahdavian 1999]; 0.01 mM for methylenetetrahydrofolate (wild-type) [Mahdavian 1999]; 0.013 mM for methylenetetrahydrofolate (mutant Y4H) [Mahdavian 1999]; 0.015 mM for methylenetetrahydrofolate (mutant Y4V) [Mahdavian 1999]; 0.018 mM for methylenetetrahydrofolate (mutant Y4I) [Mahdavian 1999]; 0.001 mM for methylenetetrahydropteroylgluamate (mutant P254S) [Fantz 2000]; 0.0011 mM for methylenetetrahydropteroylgluamate (wild-type) [Fantz 2000]; 0.0012 mM for 2'-deoxyuridylate (wild-type) [Fantz 2000]; 0.0012 mM for methylenetetrahydropteroylgluamate (mutant P254G) [Fantz 2000]; 0.0015 mM for 2'-deoxyuridylate (mutant P254G) [Fantz 2000]; 0.0018 mM for 2'-deoxyuridylate (mutant P254F) [Fantz 2000]; 0.0018 mM for methylenetetrahydropteroylgluamate (mutant P254F) [Fantz 2000]; 0.0027 mM for 2'-deoxyuridylate (mutant P254S) [Fantz 2000]; 0.0034 mM for 2'-deoxyuridylate (mutant P254D) [Fantz 2000]; 0.0118 mM for methylenetetrahydropteroylgluamate (mutant P254D) [Fantz 2000]

References:
[Wahba 1962] Wahba, A.J.; Friedkin, M. The enzymatic synthesis of thymidylate. I. Early steps in the purification of thymidylate synthetase of Escherichia coli (1962), J. Biol. Chem., 237, 3794-3801.
[Blakeley 1963] Blakeley, R.L. The biosythesis of thymidylic acid. IV. Further studies on thymidylate synthetase (1963), J. Biol. Chem., 238, 2113-2118.
[Fridland 1971] Fridland, A.; Langenbach, R.J.; Heidelberger, C. Purification of thymidylate synthetase from Ehrlich ascites carcinoma cells (1971), J. Biol. Chem., 246, 7110-7114.
[Horinishi 1972] Horinishi, H.; Greenberg, D.M. Purification and properties of thymidylate synthase from calf thymus (1972), Biochim. Biophys. Acta, 258, 741-752.
[Santi 1972] Santi, D.V.; Sakai, T.T. Irreversible inhibition of thymidylate synthetase by 5-formyl-2-deoxyuridylic acid (1972), Biochem. Biophys. Res. Commun., 46, 1320-1325.
[Galivan 1974] Galivan, J.; Maley, G.F.; Maley, F. Purification and properties of T2 bacteriophage-induced thymidylate synthetase (1974), Biochemistry, 13, 2282-2289.
[Friedkin 1975] Friedkin, M.; Plante, L.T.; Crawford, E.J.; Crumm, M. Inhibition of thymidylate synthetase and dihydrofolate reductase by naturally occurring oligoglutamate derivatives of folic acid (1975), J. Biol. Chem., 250, 5614-5621.
[McCuen 1975] McCuen, R.W.; Sirotnak, F.M. Thymidylate synthetase from Diplococcus pneumoniae, properties and inhibition by folate analogs (1975), Biochim. Biophys. Acta, 384, 369-380.
[Slavik 1976] Slavik, K.; Rode, W.; Slavikova, V. Purification of thymidylate synthetase from enzyme-poor sources by affinity chromatography (1976), Biochemistry, 15, 4222-4227.
[Al Chalabi 1977] Al Chalabi, K.; Gutteridge, W.E. Presence and properties of thymidylate synthase in trypanosomatids (1977), Biochim. Biophys. Acta, 481, 71-79.
[Danenberg 1977] Danenberg, P.V. Thymidylate synthetase - a target enzyme in cancer chemotherapy (1977), Biochim. Biophys. Acta, 473, 73-92.
[Dolnick 1978] Dolnick, B.J.; Cheng, Y.C. Human thymidylate synthetase. II. Derivatives of pteroylmono- and -polyglutamates as substrates and inhibitors (1978), J. Biol. Chem., 253, 3563-3567.
[Haertle 1979] Haertle, T.; Wohlrab, F.; Guschlbauer, W. Thymidylate synthetase from Escherichia coli K12. Purification, and dependence of kinetic properties on sugar conformation and size of the 2 substituent (1979), Eur. J. Biochem., 102, 223-230.
[Lockshin 1979] Lockshin, A.; Moran, R.G.; Danenberg, P.V. Thymidylate synthetase purified to homogeneity from human leukemic cells (1979), Proc. Natl. Acad. Sci. USA, 76, 750-754.
[Rode 1979] Rode, W.; Scanlon, K.J.; Hynes, J.; Bertino, J.R. Purification of mammalian tumor (L1210) thymidylate synthetase by affinity chromatography on stable biospecific adsorbent. Stabilization of the enzyme with neutral detergents (1979), J. Biol. Chem., 254, 11538-11543.
[Slavik 1980] Slavik, K.; Slavikova, V. Purification of thymidylate synthetase from enzyme-poor sources by affinity chromatography (1980), Methods Enzymol., 66, 709-723.
[Belfort 1983] Belfort, M.; Moelleken, A.; Maley, G.F.; Maley, F. Purification and properties of T4 phage thymidylate synthetase produced by the cloned gene in an amplification vector (1983), J. Biol. Chem., 258, 2045-2051.
[Pattanakitsakul 1984] Pattanakitsakul, S.N.; Ruenwongsa, P. Characterization of thymidylate synthetase and dihydrofolate reductase from Plasmodium berghei (1984), Int. J. Parasitol., 14, 513-520.
[Matthews 1990] Matthews, D.A.; Villafranca, J.E.; Janson, C.A.; Smith, W.W.; Welsh, K.; Freer, S. Stereochemical mechanism of action for thymidylate synthase based on the X-ray structure of the covalent inhibitory ternary complex with 5-fluoro-2-deoxyuridylate and 5,10-methylenetetrahydrofolate (1990), J. Mol. Biol., 214, 937-948.
[Galova 1992] Galova, M.; Koptidesova, D.; Rusznakova, D.; Racay, P.; Kollarova, M. Characteristics of NADPH-dependent thymidylate synthetase purified from Streptomyces aureofaciens (1992), Arch. Biochem. Biophys., 296, 81-87.
[Garcia-Fuentes 1995] Garcia-Fuentes, L.; Reche, P.; Lopez-Mayorga, O.; Santi, D.V.; Gonzalez-Pacanowska, D.; Baron, C. Thermodynamic analysis of the binding of 5-fluoro-2'-deoxyuridine 5'-monophosphate to thymidylate synthase over a range of temperatures (1995), Eur. J. Biochem., 232, 641-645.
[Maley 1995] Maley, F.; Pedersen-Lane, J.; Changchien, L. Complete restoration of activity to inactive mutants of Escherichia coli thymidylate synthase: Evidence that E. coli thymidylate synthase is a half-the-sites activity enzyme (1995), Biochemistry, 34, 1469-1474.
[Voeller 1995] Voeller, D.M.; Changchien, L.M.; Maley, G.F.; Maley, F.; Takechi, T.; Turner, R.E.; Montfort, W.R.; Allegra, C.J.; Chu, E. Characterization of a specific interaction between Escherichia coli thymidylate synthase and Escherichia coli thymidylate synthase mRNA (1995), Nucleic Acids Res., 23, 869-875.
[Cho 1996] Cho, S.W.; Lee, J.; Cho, E.H. Effects of mutation at arginine-218 residue on the reaction of synthetic thymidylate synthase and 5-fluorouracil (1996), Exp. Mol. Med., 28, 77-83.
[Hekmat-Nejad 1996] Hekmat-Nejad, M.; Rathod, P.K. Kinetics of Plasmodium flaciparum thymidylate synthase: interactions with high-affinity metabolites of 5-fluoroorotate and D1694 (1996), Antimicrob. Agents Chemother., 40, 1628-1632.
[Spencer 1997] Spencer, H.T.; Villafranca, J.E.; Appleman, J.R. Kinetic scheme for thymidylate synthase from Escherichia coli: determination from measurements of ligand binding, primary and secondary isotope effects, and pre-steady-state catalysis (1997), Biochemistry, 36, 4212-4222.
[Chiericatti 1998] Chiericatti, G.; Santi, D.V. Aspartate 221 of thymidylate synthase is involved in folate cofactor binding and in catalysis (1998), Biochemistry, 37, 9038-9042.
[Liang 1998] Liang, P.H.; Anderson, K.S. Substrate channeling and domain-domain interactions in bifunctional thymidylate synthase-dihydrofolate reductase (1998), Biochemistry, 37, 12195-12205.
[Stout 1998] Stout, T.J.; Schellenberger, U.; Santi, D.V.; Stroud, R.M. Crystal structures of a unique thermal-stable thymidylate synthase from Bacillus subtilis (1998), Biochemistry, 37, 14736-14747.
[Tong 1998] Tong, Y.; Liu-Chen, X.; Ercikan-Abali, E.A.; Capiaux, G.M.; Zhao, S.C.; Banerjee, D.; Bertino, J.R. Isolation and characterization of Thymitaq (AG337) and 5-fluoro-2-deoxyuridylate-resistant mutants of human thymidylate synthase from ethyl methanesulfonate-exposed human sarcoma HT1080 cells (1998), J. Biol. Chem., 273, 11611-11618.
[Fox 1999] Fox, K.M.; Maley, F.; Garibian, A.; Changchien, L.M.; Van Roey, P. Crystal structure of thymidylate synthase A from Bacillus subtilis (1999), Protein Sci., 8, 538-544.
[Mahdavian 1999] Mahdavian, E.; Spencer, H.T.; Dunlap, R.B. Kinetic studies on drug-resistant variants of Escherichia coli thymidylate sythase: Functional effects of amino acid sunstitutions at residue 4 (1999), Arch. Biochem. Biophys., 368, 257-264.
[Steadman 1999] Steadman, D.J.; Spencer, H.T.; Dunlap, R.B.; Berger, S.H. Substitution at residue 214 of human thymidylate synthase alters nucleotide binding and isomerization of ligand-protein complexes (1999), Biochemistry, 38, 5582-5587.
[Changchien 2000] Changchien, L.M.; Garibian, A.; Frasca, V.; Lobo, A.; Maley, G.F.; Maley, F. High-Level expression of Escherichia coli and Bacillus subtilis thymidylate synthases (2000), Protein Expr. Purif., 19, 265-270.
[Fantz 2000] Fantz, C.; Shaw, D.; Jennings, W.; Forsthoefel, A.; Kitchens, M.; Phan, J.; Minor, W.; Lebioda, L.; Berger, F.G.; Spencer, H.T. Drug-resistant variants of Escherichia coli thymidylate synthase: effects of substitutions at Pro-254 (2000), Mol. Pharmacol., 57, 359-366.
[Phan 2000] Phan, J.; Mahdavian, E.; Nivens, M.C.; Minor, W.; Berger, S.; Spencer, H.T.; Dunlap, R.B.; Lebioda, L. Catalytic cysteine of thymidylate synthase is activated upon substrate binding (2000), Biochemistry, 39, 6969-6978.
[Golos 2001] Golos, B.; Dzik, J.M.; Kazimierczuk, Z.; Ciesla, J.; Zielinski, Z.; Jankowska, J.; Kraszewski, A.; Stawinski, J.; Rode, W.; Shugar, D. Interaction of thymidylate synthase with the 5'-thiophosphates, 5'-dithiophosphates, 5'-H-phosphonates and 5'-S-thiosulfates of 2'-deoxyuridine, thymidine and 5-fluoro-2'-deoxyuridine (2001), Biol. Chem., 382, 1439-1445.
[Saxl 2001] Saxl, R.L.; Changchien, L.M.; Hardy, L.W.; Maley, F. Parameters affecting the restoration of activity to inactive mutants of thymidylate synthase via subunit exchange: Further evidence that thymidylate synthase Is a half-of-the-sites activity enzyme (2001), Biochemistry, 40, 5275-5282.
[Fritz 2002] Fritz, T.A.; Liu, L.; Finer-Moore, J.S.; Stroud, R.M. Tryptophan 80 and leucine 143 are critical for the hydride transfer step of thymidylate synthase by controlling active site access (2002), Biochemistry, 41, 7021-7029.
[Gangjee 2008a] Gangjee, A.; Li, W.; Yang, J.; Kisliuk, R.L. Design, synthesis, and biological evaluation of classical and nonclassical 2-amino-4-oxo-5-substituted-6-methylpyrrolo[3,2-d]pyrimidines as dual thymidylate synthase and dihydrofolate reductase inhibitors (2008), J. Med. Chem., 51, 68-76.
[Lovelace 2007] Lovelace, L.L.; Gibson, L.M.; Lebioda, L. Cooperative inhibition of human thymidylate synthase by mixtures of active site binding and allosteric inhibitors (2007), Biochemistry, 46, 2823-2830.
[Gibson 2008] Gibson, L.M.; Lovelace, L.L.; Lebioda, L. The R163K mutant of human thymidylate synthase is stabilized in an active conformation: structural asymmetry and reactivity of cysteine 195 (2008), Biochemistry, 47, 4636-4643.
[Pillai 2008] Pillai, R.G.; Forster, M.; Perumal, M.; Mitchell, F.; Leyton, J.; Aibgirhio, F.I.; Golovko, O.; Jackman, A.L.; Aboagye, E.O. Imaging pharmacodynamics of the alpha-folate receptor-targeted thymidylate synthase inhibitor BGC 945 (2008), Cancer Res., 68, 3827-3834.
[Luo 2008] Luo, Y.; Walla, M.; Wyatt, M.D. Uracil incorporation into genomic DNA does not predict toxicity caused by chemotherapeutic inhibition of thymidylate synthase (2008), DNA Repair, 7, 162-169.
[Waldman 2008] Waldman, B.C.; Wang, Y.; Kilaru, K.; Yang, Z.; Bhasin, A.; Wyatt, M.D.; Waldman, A.S. Induction of intrachromosomal homologous recombination in human cells by raltitrexed, an inhibitor of thymidylate synthase (2008), DNA Repair, 7, 1624-1635.
[Nief 2007] Nief, N.; Le Morvan, V.; Robert, J. Involvement of gene polymorphisms of thymidylate synthase in gene expression, protein activity and anticancer drug cytotoxicity using the NCI-60 panel (2007), Eur. J. Cancer, 43, 955-962.
[Jason 2007] Jason, T.L.; Berg, R.W.; Vincent, M.D.; Koropatnick, J. Antisense targeting of thymidylate synthase (TS) mRNA increases TS gene transcription and TS protein: effects on human tumor cell sensitivity to TS enzyme-inhibiting drugs (2007), Gene Expr., 13, 227-239.
[Arvizu-Flores 2008] Arvizu-Flores, A.A.; Sugich-Miranda, R.; Arreola, R.; Garcia-Orozco, K.D.; Velazquez-Contreras, E.F.; Montfort, W.R.; Maley, F.; Sotelo-Mundo, R.R. Role of an invariant lysine residue in folate binding on Escherichia coli thymidylate synthase: calorimetric and crystallographic analysis of the K48Q mutant (2008), Int. J. Biochem. Cell Biol., 40, 2206-2217.
[Curtin 2007] Curtin, K.; Ulrich, C.M.; Samowitz, W.S.; Bigler, J.; Caan, B.; Potter, J.D.; Slattery, M.L. Thymidylate synthase polymorphisms and colon cancer: associations with tumor stage, tumor characteristics and survival (2007), Int. J. Cancer, 120, 2226-2232.
[Gangjee 2008b] Gangjee, A.; Qiu, Y.; Li, W.; Kisliuk, R.L. Potent dual thymidylate synthase and dihydrofolate reductase inhibitors: classical and nonclassical 2-amino-4-oxo-5-arylthio-substituted-6-methylthieno[2,3-d]pyrimidine antifolates (2008), J. Med. Chem., 51, 5789-5797.
[Okabe 2008] Okabe, T.; Okamoto, I.; Tsukioka, S.; Uchida, J.; Iwasa, T.; Yoshida, T.; Hatashita, E.; Yamada, Y.; Satoh, T.; Tamura, K.; Fukuoka, M.; Nakagawa, K. Synergistic antitumor effect of S-1 and the epidermal growth factor receptor inhibitor gefitinib in non-small cell lung cancer cell lines: role of gefitinib-induced down-regulation of thymidylate synthase (2008), Mol. Cancer Ther., 7, 599-606.
[Yan 2007] Yan, S.; Niu, R.; Wang, Z.; Lin, X. In vitro selected peptides bind with thymidylate synthase mRNA and inhibit its translation (2007), Sci. China C Life Sci., 50, 630-636.
[McGuire 2009] McGuire, J.J.; Haile, W.H. Metabolism-blocked antifolates as potential anti-rheumatoid arthritis agents: 4-amino-4-deoxy-5,8,10-trideazapteroyl-D,L-4-methyleneglutamic acid (CH-1504) and its analogs (2009), Biochem. Pharmacol., 77, 1161-1172.
[Jarmula 2008] Jarmula, A.; Dowiercial, A.; Rode, W. A molecular modeling study of the interaction of 2-fluoro-substituted analogues of dUMP/FdUMP with thymidylate synthase (2008), Bioorg. Med. Chem. Lett., 18, 2701-2708.
[Gangjee 2009] Gangjee, A.; Li, W.; Kisliuk, R.L.; Cody, V.; Pace, J.; Piraino, J.; Makin, J. Design, synthesis, and X-ray crystal structure of classical and nonclassical 2-amino-4-oxo-5-substituted-6-ethylthieno[2,3-d]pyrimidines as dual thymidylate synthase and dihydrofolate reductase inhibitors and as potential antitumor agents (2009), J. Med. Chem., 52, 4892-4902.
[Kanaan 2009] Kanaan, N.; Marti, S.; Moliner, V.; Kohen, A. QM/MM study of thymidylate synthase: Enzymatic motions and the temperature dependence of the rate limiting step (dagger) (2009), J. Phys. Chem. A, 113, 2176-2182.
[Leclerc 2010] Leclerc, G.J.; Mou, C.; Leclerc, G.M.; Mian, A.M.; Barredo, J.C. Histone deacetylase inhibitors induce FPGS mRNA expression and intracellular accumulation of long-chain methotrexate polyglutamates in childhood acute lymphoblastic leukemia: implications for combination therapy (2010), Leukemia, 24, 552-562.
[Arvizu-Flores 2009b] Arvizu-Flores, A.; Velazquez-Contreras, E.; Machi, L.; Arreola, R.; Maley, F.; Sotelo-Mundo, R. Spectroscopic analysis of folate binding to thymidylate synthase active site (2009), Spectrosc. Lett., 42, 142-146.
[Gangjee 2010] Gangjee, A.; Jain, H.D.; Phan, J.; Guo, X.; Queener, S.F.; Kisliuk, R.L. 2,4-Diamino-5-methyl-6-substituted arylthio-furo[2,3-d]pyrimidines as novel classical and nonclassical antifolates as potential dual thymidylate synthase and dihydrofolate reductase inhibitors (2010), Bioorg. Med. Chem., 18, 953-961.
[Wang 2010] Wang, Z.; Kohen, A. Thymidylate synthase catalyzed H-transfers: two chapters in one tale (2010), J. Am. Chem. Soc., 132, 9820-9825.
[Islam 2015] Islam, Z.; Strutzenberg, T.S.; Ghosh, A.K.; Kohen, A. Activation of two sequential H-transfers in the thymidylate synthase catalyzed reaction (2015), ACS Catal., 5, 6061-6068.
[Cannazza 2014] Cannazza, G.; Cazzato, A.S.; Marraccini, C.; Pavesi, G.; Pirondi, S.; Guerrini, R.; Pela, M.; Frassineti, C.; Ferrari, S.; Marverti, G.; Ponterini, G.; Costi, M.P. Internalization and stability of a thymidylate synthase peptide inhibitor in ovarian cancer cells (2014), J. Med. Chem., 57, 10551-10556.
[Swiderek 2015] Swiderek, K.; Kohen, A.; Moliner, V. The influence of active site conformations on the hydride transfer step of the thymidylate synthase reaction mechanism (2015), Phys. Chem. Chem. Phys., 17, 30793-30804.
[Sapienza 2015] Sapienza, P.J.; Falk, B.T.; Lee, A.L. Bacterial thymidylate synthase binds two molecules of substrate and cofactor without cooperativity (2015), J. Am. Chem. Soc., 137, 14260-14263 .
[Chen 2017] Chen, D.; Jansson, A.; Sim, D.; Larsson, A.; Nordlund, P. Structural analyses of human thymidylate synthase reveal a site that may control conformational switching between active and inactive states (2017), J. Biol. Chem., 292, 13449-13458 .
[Tochowicz 2015] Tochowicz, A.; Santucci, M.; Saxena, P.; Guaitoli, G.; Trande, M.; Finer-Moore, J.; Stroud, R.; Costi, M. Alanine mutants of the interface residues of human thymidylate synthase decode key features of the binding mode of allosteric anticancer peptides (2015), J. Med. Chem., 58, 1012-1018 .
[Islam 2018] Islam, Z.; Gurevic, I.; Strutzenberg, T.S.; Ghosh, A.K.; Iqbal, T.; Kohen, A. Bacterial versus human thymidylate synthase Kinetics and functionality (2018), PLoS ONE, 13, e0196506 .